Summary of the synaptic vesicle cycle
How do you recognize and reconstitute a synaptic vesicle after fusion?. Natali L. Chanaday, et al. F1000Res. 2017;6:1734. PMC5615776, F1

After docking and priming (top center, purple arrows), synaptic vesicles are ready to fuse (either evoked or spontaneously) with the active zone membrane (bottom center, purple arrow). After fusion, vesicles can be rapidly retrieved without morphological or molecular changes by closure of the fusion pore (kiss-and-run, center, red arrow) or can fully collapse, irreversibly, intermixing its components with the plasma membrane (bottom left, light blue arrow). Synaptic vesicle proteins can be specifically retrieved from the plasma membrane via an ultra-fast mechanism (bottom right, blue arrow) or, during sustained stimulation, via a slower bulk endocytosis pathway (bottom left, blue arrow). Note that the endosomal-like intermediaries generated in both cases might not be the same (neither morphologically nor molecularly). Afterwards, synaptic vesicles are regenerated from the synaptic endosomes via a clathrin-dependent mechanism (left and right sides, green arrows). Finally, synaptic vesicle proteins can also be rapidly retrieved from pre-assembled clusters containing adaptor proteins and clathrin, which would be endocytosed upon stimulation in synchrony with neurotransmitter release (bottom right, orange arrow).

Text mining of the figure suggests these Homo sapiens genes: CLTA, CLTB, CLTC
